Aromatic amino acid hydroxylase family
Organism: Homo sapiens
Source: HGNC, mainclass

Members (4):
- PAH, TH, TPH1, TPH2